Data on one enzyme class from the literature (BRENDA) (part 2 of 2)
Reaction: ATP + L-aspartyl-tRNAAsn + L-glutamine + H2O = ADP + phosphate + L-asparaginyl-tRNAAsn + L-glutamate

Polydorides, S.; Amara, N.; Aubard, C.; Plateau, P.; Simonson, T.; Archontis, G. Computational protein design with a generalized born solvent model: application to asparaginyl-tRNA synthetase (2011), Proteins, 79, 3448-3468.
Organisms: Thermus thermophilus
Subunits: homodimer

Fischer, F.; Huot, J.L.; Lorber, B.; Diss, G.; Hendrickson, T.L.; Becker, H.D.; Lapointe, J.; Kern, D. The asparagine-transamidosome from Helicobacter pylori: a dual-kinetic mode in non-discriminating aspartyl-tRNA synthetase safeguards the genetic code (2012), Nucleic Acids Res., 40, 4965-4976.
Organisms: Helicobacter pylori
Natural substrates and products: ATP + Asp-tRNAAsn + L-glutamine + H2O -> ADP + phosphate + Asn-tRNAAsn + L-glutamate
Cofactors: ATP
KM: 0.0021 mM for Asp-tRNAAsn (in 100 mM Na-HEPES buffer pH 7.2, 30 mM KCl, 12 mM MgCl2, at 37°C)
kcat: 0.25 s-1 for Asp-tRNAAsn (in 100 mM Na-HEPES buffer pH 7.2, 30 mM KCl, 12 mM MgCl2, at 37°C)
Purification: DEAE-cellulose column chromatography and Ni-NTA column chromatography

Yu, Z.; Vodanovic-Jankovic, S.; Kron, M.; Shen, B. New WS9326A congeners from Streptomyces sp. 9078 inhibiting Brugia malayi asparaginyl-tRNA synthetase (2012), Org. Lett., 14, 4946-4949.
Organisms: Brugia malayi
Inhibitors (-): WS9326A (little inhibitory activity at 0.1 mM); WS9326C (little inhibitory activity at 0.1 mM); WS9326D (specific inhibitor, moderate inhibition); WS9326E (moderate inhibition)
IC50: 0.05 mM for WS9326D (pH and temperature not specified in the publication); 0.075 mM for WS9326E (pH and temperature not specified in the publication)

Fuengfuloy, P.; Chuawong, P.; Suebka, S.; Wattana-Amorn, P.; Williams, C.; Crump, M.P.; Songsiriritthigul, C. Overproduction of the N-terminal anticodon-binding domain of the non-discriminating aspartyl-tRNA synthetase from Helicobacter pylori for crystallization and NMR measurements (2013), Protein Expr. Purif., 89, 25-32.
Organisms: no activity in Helicobacter pylori

Vijayakumar, R.; Tripathi, T. Soluble expression and purification of a full-length asparaginyl tRNA synthetase from Fasciola gigantica (2018), Protein Expr. Purif., 143, 9-13 .
Organisms: Fasciola gigantica
Subunits: dimer (2 * 61000, recombinant protein including His-tag, calculated and SDS-PAGE)
Molecular weight: 132000 Da (gel filtration)
Cloning: expression in Escherichia coli

Enzyme: EC 6.3.5.6: asparaginyl-tRNA synthase (glutamine-hydrolysing).
Polydorides 2011, Names used: AsnRS; Asparaginyl-tRNA synthetase
Fischer 2012, Names used: GatCAB
Yu 2012, Names used: AsnRS; Asparaginyl-tRNA synthetase
Vijayakumar 2018, Names used: NRS